Regulon: Zur regulon
Organism: Burkholderia xenovorans LB400
Source: RegPrecise 3
Regulator type: Transcription factor
Regulation mode: repressor
Size: 8 genes in 2 operons
Method: comparative genomics reconstruction; positions are relative to the first gene's start codon
Biological process: Zinc homeostasis
Effector: Zinc ion, (Zn2+)
Regulator family: FUR
Regulator locus tag: Bxe_A0718
Regulog: Zur - Burkholderia

Regulated operons:
- zur-znuA-znuC-znuB. Site: ATCGAGATACGTTATATCATTGC at -84 (score 6.2). Genes: zur (Bxe_A0718): Zinc uptake regulation protein Zur; znuA (Bxe_A0717): Zinc ABC transporter, periplasmic-binding protein ZnuA; znuC (Bxe_A0716): Zinc ABC transporter, ATP-binding protein ZnuC; znuB (Bxe_A0715): Zinc ABC transporter, inner membrane permease protein ZnuB.
- omr2-exbB-exbD-tonB. Site: TGAATGTAATGATATAACATTCC at -165 (score 4.9). Genes: omr2 (Bxe_B0900): Predicted zinc-related TonB-dependent outer membrane transporter; exbB (Bxe_B0899): Biopolymer transport protein, MotA/TolQ/ExbB proton channel family protein; exbD (Bxe_B0898): Biopolymer transport protein ExbD/TolR; tonB (Bxe_B0897): Biopolymer transport protein, TonB protein.
